Dichlorvos
Spodoptera frugiperda, Comparative Toxicogenomics Database, MeSH D004006

Effects on cell and tissue processes:
- Dichlorvos results in increased regulation of action potential firing rate, in Ganglia, Invertebrate (PMID 32828370)
